One subsystem of iRM23NL: Genome-scale metabolic model of Rothia mucilaginosa DSM20746 (BioModels MODEL2310240001), a genome-scale metabolic model of Rothia mucilaginosa ATCC 25296: 25 reactions and 17 genes.

- 2 ATP + L-Glutamine + H2O + Bicarbonate → 2 ADP + Carbamoyl phosphate + L-Glutamate + 2 H+ + Phosphate in the cytosol. Carbamoyl-phosphate synthase (glutamine-hydrolysing) (EC 6.3.5.5), encoded by carB [ROTMU0001_RS06135].
- L-Aspartate + Carbamoyl phosphate → N-Carbamoyl-L-aspartate + H+ + Phosphate in the cytosol. Aspartate carbamoyltransferase (EC 2.1.3.2), encoded by ROTMU0001_RS06155.
- N-Carbamoyl-L-aspartate + H+ → (S)-Dihydroorotate + H2O in the cytosol. Dihydroorotase (EC 3.5.2.3), encoded by ROTMU0001_RS06150.
- Cytosine + H2O + H+ → Ammonium + Uracil in the cytosol. Cytosine deaminase (EC 3.5.4.1), encoded by ROTMU0001_RS00820.
- 5-Phospho-alpha-D-ribose 1-diphosphate + Uracil → Diphosphate + UMP in the cytosol. Uracil phosphoribosyltransferase (EC 2.4.2.9), encoded by upp [ROTMU0001_RS00795] or pyrR [ROTMU0001_RS06160].
- ATP + UMP ⇌ ADP + UDP in the cytosol. UMP kinase (EC 2.7.4.14, 2.7.4.22, 2.7.4.4), encoded by pyrH [ROTMU0001_RS06540].
- ATP + CMP ⇌ ADP + CDP in the cytosol. Cytidylate kinase (CMP) (EC 2.7.4.14, 2.7.4.25), no gene assigned.
- CDP + Reduced thioredoxin → DCDP + H2O + Oxidized thioredoxin in the cytosol. Ribonucleoside-diphosphate reductase (CDP) (EC 1.17.4.1), encoded by trxA [ROTMU0001_RS02840] or ROTMU0001_RS04265 or nrdI [ROTMU0001_RS06490].
- 5-Methylcytosine + H2O + H+ → Ammonium + Thymine in the cytosol. 5-Methylcytosine aminohydrolase (EC 3.5.4.1), encoded by ROTMU0001_RS00820.
- CTP + H2O → CDP + H+ + Phosphate in the cytosol. Nucleoside-triphosphatase (CTP) (EC 3.6.1.15, 3.6.1.5), encoded by rsgA [ROTMU0001_RS05640] or rsgA [ROTMU0001_RS06670].
- CTP + H2O → CMP + H+ + Diphosphate in the cytosol. Nucleoside triphosphate pyrophosphorylase (ctp) (EC 3.6.1.65, 3.6.1.8, 3.6.1.9), encoded by ROTMU0001_RS07190 or ROTMU0001_RS02070.
- H2O + UTP → H+ + Diphosphate + UMP in the cytosol. Nucleoside triphosphate pyrophosphorylase (utp) (EC 3.6.1.8, 3.6.1.9), encoded by ROTMU0001_RS07190.
- Reduced thioredoxin + UDP → DUDP + H2O + Oxidized thioredoxin in the cytosol. Ribonucleoside-diphosphate reductase (UDP) (EC 1.17.4.1), encoded by trxA [ROTMU0001_RS02840] or ROTMU0001_RS04265 or nrdI [ROTMU0001_RS06490].
- ATP + DUDP ⇌ ADP + DUTP in the cytosol. Nucleoside-diphosphate kinase (ATP:dUDP) (EC 2.7.4.6), no gene assigned.
- ATP + DUMP ⇌ ADP + DUDP in the cytosol. Uridylate kinase (dUMP) (EC 2.7.4.13, 2.7.4.4, 2.7.4.9), no gene assigned.
- CTP + Reduced thioredoxin → DCTP + H2O + Oxidized thioredoxin in the cytosol. Ribonucleoside triphosphate reductase  CTP (EC 1.17.4.2), encoded by ROTMU0001_RS04265.
- DCTP + H2O → DCMP + H+ + Diphosphate in the cytosol. Nucleoside triphosphate pyrophosphorylase (dctp) (EC 3.6.1.12, 3.6.1.65, 3.6.1.9), encoded by ROTMU0001_RS07190 or ROTMU0001_RS02070.
- DCMP + H2O + H+ → DUMP + Ammonium in the cytosol. DCMP deaminase (EC 3.5.4.12), no gene assigned.
- DUMP + 5,10-Methylenetetrahydrofolate → 7,8-Dihydrofolate + DTMP in the cytosol. Thymidylate synthase (EC 2.1.1.45), encoded by ROTMU0001_RS04345.
- ATP + DTMP ⇌ ADP + DTDP in the cytosol. DTMP kinase (EC 2.7.4.12, 2.7.4.13, 2.7.4.9), encoded by tmk [ROTMU0001_RS08855].
- ATP + DTDP ⇌ ADP + DTTP in the cytosol. Nucleoside-diphosphate kinase (ATP:dTDP) (EC 2.7.4.6), no gene assigned.
- DTTP + H2O → DTMP + H+ + Diphosphate in the cytosol. Nucleoside triphosphate pyrophosphorylase (dttp) (EC 3.6.1.19, 3.6.1.9), encoded by ROTMU0001_RS07190.
- Reduced thioredoxin + UTP → DUTP + H2O + Oxidized thioredoxin in the cytosol. Ribonucleoside triphosphate reductase  UTP (EC 1.17.4.2), encoded by ROTMU0001_RS04265.
- Orotate + 5-Phospho-alpha-D-ribose 1-diphosphate → Orotidine 5'-phosphate + Diphosphate in the cytosol. Orotate phosphoribosyltransferase (EC 2.4.2.10), encoded by pyrE [ROTMU0001_RS02425].
- H+ + Orotidine 5'-phosphate → CO2 + UMP in the cytosol. Orotidine-5'-phosphate decarboxylase (EC 4.1.1.23), encoded by pyrF [ROTMU0001_RS06130].

Genes: carB, ROTMU0001_RS00820, tmk, rsgA, ROTMU0001_RS07190, ROTMU0001_RS02070, trxA, ROTMU0001_RS04265, nrdI, ROTMU0001_RS04345, pyrH, upp, pyrR, ROTMU0001_RS06150, pyrF, pyrE, ROTMU0001_RS06155

Subsystem: Pyrimidine metabolism